Activated c-Mpl dimer leads to activation of multiple signaling pathways which promote proliferation and platelet production
Romiplostim for the Treatment of Immune Thrombocytopenia: Spotlight on Patient Acceptability and Ease of Use. Megan M Gilbert, et al. Patient Prefer Adherence. 2020;14:1237-1250. PMC7383044, F1

Activated c-Mpl dimer leads to activation of multiple signaling pathways which promote proliferation and platelet production. These signaling pathways include the SHC-Ras-Raf pathway, JAK-STAT pathway as well as the PI3k-Akt signaling pathway. Figure courtesy of Taylor Olmsted Kim, MD.Abbreviations: RAF, rapidly accelerated fibrosarcoma; SOS, son of sevenless; GRB2, growth factor receptor-bound protein; JAK2, Janus Kinase 2; STAT, signal transducers and activators of transcription.

Candidate Homo sapiens genes, from OCR of the figure and alias matching: MPL, MPI, JAK2, GRB2
